# XylR regulon

Organism: Thermotoga maritima MSB8
Source: RegPrecise 3
Regulator type: Transcription factor
Regulation mode: repressor
Size: 27 genes in 7 operons
Method: comparative genomics reconstruction; positions are relative to the first gene's start codon

Regulated operons:
Operon xtpN-bgaL
  Site: GAAATTTCTTTAGAGGAAAAAAT at -45 (score 5.4)
  xtpN (TM0309): Predicted xylose oligosaccharide ABC transporter, substrate-binding component
  bgaL (TM0310): Beta-galactosidase (EC 3.2.1.23)
Operon xylA-TM1668
  Site: ATAATTGATTGATAGAAAAAATT at -38 (score 5)
  xylA (TM1667): Xylose isomerase (EC 5.3.1.5)
  TM1668: conserved hypothetical protein
Operon xylR-adhB-xylF-xylU-xylE-xylK-xylB
  Site: ATTATTTCCTGCATATAATTAAT at -61 (score 5.4)
  xylR (TM0110): Xylose-responsive transcription regulator, ROK family
  adhB (TM0111): Iron-containing alcohol dehydrogenase
  xylF (TM0112): Xylose ABC transporter, permease component
  xylU (TM0113): Acetyl xylan esterase XylU (EC 3.1.1.41)
  xylE (TM0114): Xylose ABC transporter, substrate-binding component
  xylK (TM0115): Xylose ABC transporter, ATP-binding component
  xylB (TM0116): Xylulose kinase (EC 2.7.1.17)
Operon xtpF-xtpG-xtpK-xtpL-xtpE-aguA
  Site: GTTATTTTTTGTAAAGAAAAAAT at -254 (score 5.8)
  xtpF (TM0060): Xylan oligosaccharide ABC transporter, permease component 1
  xtpG (TM0059): Xylan oligosaccharide ABC transporter, permease component 2
  xtpK (TM0058): Xylan oligosaccharide ABC transporter, ATP-binding protein 1
  xtpL (TM0057): Xylan oligosaccharide ABC transporter, ATP-binding protein 2
  xtpE (TM0056): Xylan oligosaccharide ABC transporter, substrate-binding component
  aguA (TM0055): Alpha-glucuronidase (EC 3.2.1.139)
Operon xynB
  Site: ATTTTTTCCTTTCGGGAAATATT at -189 (score 5.8)
  xynB (TM0070): Endo-1,4-beta-xylanase B ( EC 3.2.1.8 )
Operon xynA1-cenC
  Site: ATTTTTTCTTTACAAAAAATAAC at -87 (score 5.8)
  xynA1 (TM0061): Endo-1,4-beta-xylanase A precursor (EC 3.2.1.8)
  cenC (TM0062): Carbohydrate-binding, CenC domain protein
Operon xloE-xloF-xloG-xloK-xloL-xyl3-axeA
  Site: AATATTTCCCGAAAGGAAAAAAT at -53 (score 5.8)
  xloE (TM0071): Xylose oligosaccharides ABC transporter, sugar-binding protein
  xloF (TM0072): Xylose oligosaccharides ABC transporter, permease protein 1
  xloG (TM0073): Xylose oligosaccharides ABC transporter, permease protein 2
  xloK (TM0074): Xylose oligosaccharides ABC transporter, ATP-binding protein 1
  xloL (TM0075): Xylose oligosaccharides ABC transporter, ATP-binding protein 2
  xyl3 (TM0076): Beta-xylosidase (EC 3.2.1.37)
  axeA (TM0077): Acetyl xylan esterase (EC 3.1.1.41)

Biological process: Xylose utilization
Effector: Xylose; Glucose
Regulator family: ROK
Regulator locus tag: TM0110
Regulog: XylR - Thermotogales
